androst-4-ene-3,17-dione + NADPH + H(+) = 5beta-androstane-3,17-dione + NADP(+)
Rhea reaction RHEA:46656

Left side:
- androst-4-ene-3,17-dione: CHEBI:16422; formula C19H26O2, charge 0; SMILES C[C@]12CCC(=O)C=C1CC[C@@H]1[C@@H]2CC[C@]2(C)C(=O)CC[C@@H]12
- NADPH [NADPH(4−)]: CHEBI:57783; formula C21H26N7O17P3, charge -4; SMILES NC(=O)C1=CN([C@@H]2O[C@H](COP(=O)([O-])OP(=O)([O-])OC[C@H]3O[C@@H](n4cnc5c(N)ncnc54)[C@H](OP(=O)([O-])[O-])[C@@H]3O)[C@@H](O)[C@H]2O)C=CC1
- H(+) [hydron]: CHEBI:15378; formula H, charge 1; SMILES [H+]
Right side:
- 5beta-androstane-3,17-dione [5β-androstane-3,17-dione]: CHEBI:16985; formula C19H28O2, charge 0; SMILES C[C@]12CCC(=O)C[C@H]1CC[C@@H]1[C@@H]2CC[C@]2(C)C(=O)CC[C@@H]12
- NADP(+) [NADP(3−)]: CHEBI:58349; formula C21H25N7O17P3, charge -3; SMILES NC(=O)c1ccc[n+]([C@@H]2O[C@H](COP(=O)([O-])OP(=O)([O-])OC[C@H]3O[C@@H](n4cnc5c(N)ncnc54)[C@H](OP(=O)([O-])[O-])[C@@H]3O)[C@@H](O)[C@H]2O)c1
Reaction SMILES (left to right): [H][C@@]12CCC3=CC(=O)CC[C@]3(C)[C@@]1([H])CC[C@]1(C)C(=O)CC[C@@]21[H].NC(=O)C1=CN([C@@H]2O[C@H](COP(=O)([O-])OP(=O)([O-])OC[C@H]3O[C@@H](N4C=NC5=C4N=CN=C5N)[C@H](OP(=O)([O-])[O-])[C@@H]3O)[C@@H](O)[C@H]2O)C=CC1.[H+]>>[H][C@]12CC[C@]3([H])[C@]([H])(CC[C@]4(C)C(=O)CC[C@@]34[H])[C@@]1(C)CCC(=O)C2.NC(=O)C1=CC=C[N+]([C@@H]2O[C@H](COP(=O)([O-])OP(=O)([O-])OC[C@H]3O[C@@H](N4C=NC5=C4N=CN=C5N)[C@H](OP(=O)([O-])[O-])[C@@H]3O)[C@@H](O)[C@H]2O)=C1
Status: approved, chemically balanced.
Gene Ontology function: GO:0047787 Delta4-3-oxosteroid 5beta-reductase activity
Specific form of: a 3-oxo-5beta-steroid + NADP(+) = a 3-oxo-Delta(4)-steroid + NADPH + H(+) (RHEA:54412)

Enzymes curated in Swiss-Prot (4 proteins, 4 organisms):
- Homo sapiens (Human): AKR1D1, Aldo-keto reductase family 1 member D1 (P51857; physiological direction left-to-right; experimental; PMID:21255593)
- Mus musculus (Mouse): Akr1d1, Aldo-keto reductase family 1 member D1 (Q8VCX1; physiological direction left-to-right; by similarity)
- Oryctolagus cuniculus (Rabbit): AKR1D1, Aldo-keto reductase family 1 member D1 (Q9TV64; physiological direction left-to-right; by similarity)
- Rattus norvegicus (Rat): Akr1d1, Aldo-keto reductase family 1 member D1 (P31210; physiological direction left-to-right; by similarity)

Literature: PMID:21255593
